Pentaerythritol tetranitrate: biotransformation pathway (enviPath, EAWAG-BBD)

Pentaerythritol tetranitrate (PETN), produced for use as an explosive and a vasodilator, is not known to occur naturally, so the production and use of this kind of compound can lead to contamination of the environment. PETN is subject to biodegradation in untreated or unpreserved urine and feces. There also have been some reports of its degradation by bacteria, whose PETN reductase sequentially denitrates PETN into tri- and dinitrates ([http://www.ncbi.nlm.nih.gov/pubmed/8932320|French et al., 1996]). The last compound shown in the pathway, pentaerythritol dinitrate, is degraded further to unknown products.